A KEGG ortholog group

Functional classification:
* KEGG Orthology (KO) > Brite Hierarchies > Protein families: metabolism > Protein phosphatases and associated proteins
* Protein phosphatases and associated proteins > Protein serine/threonine phosphatases > Phosphoprotein phosphatases (PPPs) > Protein phosphatase-1 > PP1-interacting proteins (PIPs)

Name of this ortholog: PHD and RING finger domain-containing protein 1
KEGG ortholog K17586
Symbol: PHRF1

Genes in model organisms:
* Homo sapiens (human): PHRF1
* Mus musculus (house mouse): Phrf1
* Drosophila melanogaster (fruit fly): CG2926
* Rattus norvegicus (rat): Phrf1
* Danio rerio (zebrafish): phrf1

References:
* Hendrickx A et al. Docking motif-guided mapping of the interactome of protein phosphatase-1. Chem Biol 16:365-71 (2009) doi:10.1016/j.chembiol.2009.02.012
